aNeuAc-23-bGal-13-bGlcNAC-R (cpd36472) in ModelSEED biochemistry

formula C25H40N2O19R, charge -1; SMILES *O[C@@H]1O[C@H](CO)[C@@H](O)[C@H](O[C@@H]2O[C@H](CO)[C@H](O)[C@H](O[C@]3(C(=O)[O-])C[C@H](O)[C@@H](NC(C)=O)[C@H]([C@H](O)[C@H](O)CO)O3)[C@H]2O)[C@H]1NC(C)=O

Synonyms: alpha-N-acetylneuraminyl-(2->3)-beta-D-galactosyl-(1->3)-N-acetyl-D-glucosaminyl-R; an N-acetyl-alpha-neuraminyl-(2->3)-beta-D-galactosyl-(1->3)-N-acetyl-beta-D-glucosaminyl-R; an alpha-N-acetylneuraminyl-2,3-beta-D-galactosyl-1,3-N-acetyl-D-glucosaminyl-[glycoprotein]

MetaCyc Sial-23-Gal-13-GlcN-R, aNeuAc-23-bGal-13-bGlcNAC-R

Formed in:
- CMP-N-acetylneuraminate + 1,3-beta-D-Galactosyl-N-acetyl-D-glucosaminyl-R <=> CMP + H+ + aNeuAc-23-bGal-13-bGlcNAC-R (rxn43455)
Consumed in:
- GDP-beta-L-fucose + aNeuAc-23-bGal-13-bGlcNAC-R <=> GDP + H+ + sLea-Antigen (rxn45374)
- CMP-N-acetylneuraminate + aNeuAc-23-bGal-13-bGlcNAC-R <=> CMP + H+ + an N-acetyl-alpha-neuraminyl-(2->3)-beta-D-galactosyl-(1->3)-[N-acetyl-alpha-neuraminyl-(2->6)]-N-acetyl-beta-D-glucosaminyl-R (rxn58664)